MNXR197988: S-adenosyl-L-methionine:precorrin-1 C-methyltransferase

Reaction: S-adenosyl-L-homocysteine + Precorrin 2 + H(+) = S-adenosyl-L-methionine + precorrin-1
Mass and charge balanced.
Compounds:
- S-adenosyl-L-homocysteine (MNXM1102167; chebi:57856), C14H20N6O5S, charge 0, SMILES NC1=NC=NC2=C1N=CN2[C@@H]1O[C@H](CSCC[C@H]([NH3+])C(=O)[O-])[C@@H](O)[C@H]1O
- Precorrin 2 (MNXM1372007; seedM:cpd01620), C42H40N4O16, charge -8, SMILES C[C@@]1(CC(=O)[O-])C2=NC(=CC3=N/C(=C\C4=C(CC(=O)[O-])C(CCC(=O)[O-])=C(CC5=C(CCC(=O)[O-])C(CC(=O)[O-])=C(C2)N5)N4)[C@@H](CCC(=O)[O-])[C@]3(C)CC(=O)[O-])[C@H]1CCC(=O)[O-]
- H(+) (MNXM1; mnx:PROTON), H, charge 1, SMILES [H+]
- S-adenosyl-L-methionine (MNXM1363767; chebi:59789), C15H23N6O5S, charge 1, SMILES C[S+](CC[C@H]([NH3+])C(=O)[O-])C[C@H]1O[C@@H](N2C=NC3=C2N=CN=C3N)[C@H](O)[C@@H]1O
- precorrin-1 (MNXM2152; chebi:58893), C41H38N4O16, charge -8, SMILES C[C@@]1(CC(=O)[O-])/C2=C/C3=C(CC(=O)[O-])C(CCC(=O)[O-])=C(CC4=C(CCC(=O)[O-])C(CC(=O)[O-])=C(CC5=C(CCC(=O)[O-])C(CC(=O)[O-])=C(CC(=N2)[C@H]1CCC(=O)[O-])N5)N4)N3
EC numbers: 2.1.1.107 (uroporphyrinogen-III C-methyltransferase)

The same reaction in each source database:
- ModelSEED rxn05006 (S-adenosyl-L-methionine:precorrin-1 C-methyltransferase; CobA [ambiguous-see EC 2.5.1.17] SUMT; CysG; R07238; S-adenosyl-L-methionine-dependent uroporphyrinogen III methylase; S-adenosyl-L-methionine:uroporphyrin-III C-methyltransferase (incorrect); S-adenosyl-L-methionine:uroporphyrinogen-III C-methyltransferase; SirA; adenosylmethionine-uroporphyrinogen III methyltransferase; precorrin-1 C-methyltransferase; uroporphyrin-III C-methyltransferase (incorrect); uroporphyrinogen methyltransferase; uroporphyrinogen-III C-methyltransferase; uroporphyrinogen-III methylase; uroporphyrinogen-III methyltransferase): S-Adenosyl-L-methionine + Precorrin 1 = S-Adenosyl-homocysteine + Precorrin 2
- ModelSEED rxn38465 (CobA [ambiguous-see EC 2.5.1.17] SUMT; CysG; RXN-8675.e; S-adenosyl-L-methionine-dependent uroporphyrinogen III methylase; S-adenosyl-L-methionine:precorrin-1 C-methyltransferase; S-adenosyl-L-methionine:uroporphyrin-III C-methyltransferase (incorrect); S-adenosyl-L-methionine:uroporphyrinogen-III C-methyltransferase; SirA; adenosylmethionine-uroporphyrinogen III methyltransferase; precorrin-1 C-methyltransferase; uroporphyrin-III C-methyltransferase (incorrect); uroporphyrinogen methyltransferase; uroporphyrinogen-III C-methyltransferase; uroporphyrinogen-III methylase; uroporphyrinogen-III methyltransferase): S-Adenosyl-L-methionine + Precorrin 1 = S-Adenosyl-homocysteine + Precorrin 2
